# CDC5L
Type: protein
Organism: Homo sapiens
Identifier: Q99459
Protein name: Cell division cycle 5-like protein

Targets:
- CDC5L up-regulates the activity of HNRNPM by binding. PMID 20467437
- CDC5L is a component of PRP19-CDC5L (complex). PMID 20176811